A drug

Properties
  Formula: C14H12O2
  Exact mass: 212.0837
  Mol weight: 212.24

Efficacy
  Ectoparasiticide

Name of this drug: Benzyl benzoate (JP18/USP)
KEGG drug D01138
Also called: Benylate (TN)

Classification
  Anatomical Therapeutic Chemical (ATC) classification > P ANTIPARASITIC PRODUCTS, INSECTICIDES AND REPELLENTS > P03 ECTOPARASITICIDES, INCL. SCABICIDES, INSECTICIDES AND REPELLENTS > P03A ECTOPARASITICIDES, INCL. SCABICIDES > P03AX Other ectoparasiticides, incl. scabicides > P03AX01 Benzyl benzoate
  Classification of Japanese OTC drugs > Agents for sanitation > 82 Pesticides
  Drugs listed in the Japanese Pharmacopoeia > Chemicals

Comment
  Same as: C12537
  ATC code: P03AX01

Cross-references
  CAS: 120-51-4
  PubChem: 7848201
  PDB-CCD: BZM[PDBj]
  LigandBox: D01138
  NIKKAJI: J5.327I
